RHEA:78991: 4-carboxy-3-alkylbut-2-enoyl-[ACP] decarboxylase

Enzyme classification: EC 4.1.1.125, 4-carboxy-3-alkylbut-2-enoyl-[ACP] decarboxylase
Equation: a 4-carboxy-3-alkylbut-(2E)-enoyl-[ACP] + H(+) = a 3-alkylbut-(2E)-enoyl-[ACP] + CO2
Left side:
- a 4-carboxy-3-alkylbut-(2E)-enoyl-[ACP]: GENERIC:19171; reactive part an O-[S-(4-carboxy-3-alkylbut-(2E)-enoyl)-pantetheine-4'-phosphoryl]-L-serine residue (CHEBI:229663)
- H(+) [hydron]: CHEBI:15378; formula H, charge 1; SMILES [H+]
Right side:
- a 3-alkylbut-(2E)-enoyl-[ACP]: GENERIC:19172; reactive part an O-[S-(3-alkylbut-2-enoyl)-pantetheine-4'-phosphoryl]-L-serine residue (CHEBI:229664)
- CO2 [carbon dioxide]: CHEBI:16526; formula CO2, charge 0; SMILES O=C=O
Reaction SMILES (left to right): *C/C(=C/C(=O)SCCNC(=O)CCNC(=O)[C@H](O)C(C)(C)COP(=O)([O-])OC[C@H](N*)C(*)=O)CC(=O)[O-].[H+]>>*C/C(C)=C/C(=O)SCCNC(=O)CCNC(=O)[C@H](O)C(C)(C)COP(=O)([O-])OC[C@H](N*)C(*)=O.O=C=O
Status: approved, chemically balanced.
Cross-references: MetaCyc RXN-23770; KEGG R13225
General form of 1 reaction(s):
- 4-carboxy-3-methylbut-(2E)-enoyl-[ACP] + H(+) = 3-methylbut-(2E)-enoyl-[ACP] + CO2 (RHEA:79059)

Literature: PMID:16834357, PMID:17928301, PMID:21533272
